Candidate Homo sapiens genes, from OCR of the figure and alias matching: GBA3, CALR, CISH, PDIA3, CANX, HSPA5, SEC62

Caption: The co-translational translocation pathway highlighting (red contour) the two ADPLD proteins, Sec63p and GIIβ. At this stage, the precursor protein (e.g. PC1) is threaded through the translocon, with its central subunit, the Sec61 complex, and the auxiliary subunits that are present in the membrane (Sec63 and ERdj1/Erj1). Via their DnaJ domains, Sec63p and Erdj1 provide a link to the ATPase cycle of the luminal chaperone BiP. Downstream of Sec63p, GIIβ is involved (as the regulatory subunit of the glucose trimming enzyme, glucosidase II) in glucose trimming, which takes place as part of the calnexin-calreticulin cycle. Cystic proteins such as PC1 have to go through this pathway to achieve their final, functional cellular location (the primary cilia). Defects along this pathway may affect both the translocation (due to Sec63p inactivation) or glucose trimming/folding (via GIIβ) of cystic proteins as described in [].
Paper: Polycystin-1: a master regulator of intersecting cystic pathways. Sorin V. Fedeles, et al. Trends Mol Med. ;20(5):251-260. PMC4008641, Figure 2
Pathway figure: The co-translational translocation pathway highlighting (red contour) the two ADPLD proteins, Sec63p and GIIB
